diethyl maleate
Bos taurus, Comparative Toxicogenomics Database, MeSH C014476

Diethyl maleate results in increased expression of mRNA:
- TXNRD1 (PMID 15521073)
